nphs2 (ZFIN:ZDB-GENE-051102-2)
Organism: Danio rerio
Type: Gene Ontology causal activity model

Annotated activities:
- nphs2 acts causally upstream of or within glomerulus development [mutant phenotype: PMID 17699558]
- nphs2 acts causally upstream of or within kidney development [mutant phenotype: PMID 16102746]
- nphs2 acts causally upstream of or within pronephric glomerulus development [mutant phenotype: PMID 24337247]
- nphs2 has protein binding; input nphs1 [physical interaction: PMID 24337247]